An enzyme

## Reaction
- 2 gamma-glutamylcysteine + NADP+ = bis-gamma-glutamylcystine + NADPH + H+

## Reactions in KEGG
- 2 gamma-L-Glutamyl-L-cysteine + NADP+ <=> Bis-gamma-glutamylcystine + NADPH + H+ (R02742)

## Substrates
- gamma-glutamylcysteine; NADP+

## Products
- bis-gamma-glutamylcystine; NADPH; H+

## Pathways
- Glutathione metabolism (map00480)
- Metabolic pathways (map01100)

This enzyme is bis-gamma-glutamylcystine reductase.
EC 1.8.1.13
Class: Oxidoreductases > Acting on a sulfur group of donors > With NAD+ or NADP+ as acceptor
Systematic name: gamma-glutamylcysteine:NADP+ oxidoreductase
Also called: NADPH2:bis-gamma-glutamylcysteine oxidoreductase; GSR

## Comment
- Contains FAD. The enzyme, which is found only in halobacteria, maintains the concentration of gamma-glutamylcysteine, the major low molecular weight thiol in halobacteria. Not identical with EC 1.8.1.7 (glutathione-disulfide reductase) or EC 1.8.1.14 (CoA-disulfide reductase).

## Orthologs
- bis-gamma-glutamylcystine reductase (K03423)

## History
- EC 1.8.1.13 created 1992 as EC 1.6.4.9, transferred 2002 to EC 1.8.1.13, modified 2013

## References
- Sundquist AR and Fahey RC. The novel disulfide reductase bis-gamma-glutamylcystine reductase and dihydrolipoamide dehydrogenase from Halobacterium halobium: purification by immobilized-metal-ion affinity chromatography and properties of the enzymes. J Bacteriol 170:3459-67 (1988) PMID:3136140
- Sundquist AR and Fahey RC. The function of gamma-glutamylcysteine and bis-gamma-glutamylcystine reductase in Halobacterium halobium. J Biol Chem 264:719-25 (1989) PMID:2910862
- Kim J and Copley SD. The orphan protein bis-gamma-glutamylcystine reductase joins the pyridine nucleotide disulfide reductase family. Biochemistry 52:2905-13 (2013) PMID:23560638
